Citrate Synthase Overexpression of Pseudomonas putida Increases Succinate Production from Acetate in Microaerobic Cultivation
Citrate Synthase Overexpression of Pseudomonas putida Increases Succinate Production from Acetate in Microaerobic Cultivation. Sakuntala Mutyala, et al. ACS Omega. 2023 Jul 25;8(29):26231-26242. PMC10373214, F1

Schematic diagram of the metabolic pathway of succinate production from acetate in citrate synthase (gltA) gene-overexpressed P. putida (gltA-KT) under microaerobic conditions: acs, acetyl-CoA synthetase; ackA, acetate kinase; pta, phosphotransacetylase; gltA, citrate synthase; SDH, succinate dehydrogenase ABCD; mdh, malate dehydrogenase; aceA, isocitrate lyase; NAD, NADH dehydrogenase; III & IV electron transport chain complexes; V, ATP synthase.
